Decrease of egg production and cummulative fecundity
Key event 1696, AOP-Wiki

Level of organisation: Individual
Upstream events: Impaired ovulation; Increase, Oocyte apoptosis; Deposition of Ionizing Energy; Decreased spermatogenesis; decreased, Fertility; Reduction, 17beta-estradiol synthesis by ovarian granulosa cells
Downstream events: Decline, Population trajectory; Decreased, Population size; Decrease, Reproduction

Part of:
- Luteinizing hormone receptor antagonism leading to reproductive dysfunction (AOP 309, as key event)
- Deposition of ionizing energy leads to population decline via impaired meiosis (AOP 396, as adverse outcome)
- Emerging OPFRS reproductive outcome pathway (AOP 595, as adverse outcome)